Pathway figure: Action of select anti-cancer agents on the PI3K/AKT/PTEN signalling pathway in cancer cells
Paper: Capivasertib/Fulvestrant in patients with HR+, HER2-low or HER2-negative locally advanced or metastatic breast cancer. Karam Aboud, et al. Ther Adv Med Oncol. 2025;17(NA). PMC12317260, F1

Caption: The action of select anti-cancer agents on the PI3K/AKT/PTEN signalling pathway in cancer cells. Inhibitory signalling or activity is denoted by ⊢.Source: Figure adapted from work by Mishra et al. and used under Creative Commons Attribution 4.0 International license.21
